NOD2 deficiency increases retrograde transport of secretory IgA complexes in Crohn’s disease
NOD2 deficiency increases retrograde transport of secretory IgA complexes in Crohn’s disease. Nicolas Rochereau, et al. Nat Commun. 2021;12:261. PMC7801705, F6

This translocation of IgA is regulated by WT NOD2 upon decrease of Dectin-1 and Siglec-5 expression in M cells, ensuring proper homeostasis. This pathway is controlled by endosomal proteins such as EEA-1, Rab-5, and Rab-17. We would like to emphasize that this identified mechanism is likely one among others that is involved in the initiation and/or perpetuation of mucosal inflammation observed in CD patients.

Text mining of the figure suggests these Homo sapiens genes: NOD2, EEA1, RAB17
Text mining of the figure suggests these Mus musculus genes: Nod2, Eea1, Rab17
